MNXR188768: Catechol O-Methyltransferase

Reaction: S-adenosyl-L-homocysteine (MNXM1102167) + H(+) (MNXM1) + 2-methoxyestrone (MNXM4971) = S-adenosyl-L-methionine (MNXM1363767) + 2-hydroxyestrone (MNXM735147)
Mass and charge balanced.
EC numbers: 2.1.1.6 (catechol O-methyltransferase)

The same reaction in each source database:
- BiGG RE1630C (Catechol O-Methyltransferase): S-Adenosyl-L-homocysteine + H+ + 2-Methoxyestrone = S-Adenosyl-L-methionine + 2-Hydroxyestrone
- BiGG RE1630R (RE1630): H+ + S-Adenosyl-L-homocysteine + 2-Methoxyestrone = S-Adenosyl-L-methionine + 2-Hydroxyestrone
- KEGG R04762 (S-adenosyl-L-methionine:2-hydroxyestrone O-methyltransferase): 2-Hydroxyestrone + S-Adenosyl-L-methionine <=> 2-Methoxyestrone + S-Adenosyl-L-homocysteine
- Rhea 53100: 2-hydroxyestrone + S-adenosyl-L-methionine = 2-methoxyestrone + S-adenosyl-L-homocysteine + H(+)
- ModelSEED rxn03258 (S-adenosyl-L-methionine:2-Hydroxyestrone O-methyltransferase; R04762): S-Adenosyl-L-methionine + 2-Hydroxyestrone = S-Adenosyl-homocysteine + H+ + 2-Methoxyestrone
- VMH RE1630C: S-Adenosyl-L-methionine + 2-Hydroxyestrone => h + S-Adenosyl-L-homocysteine + 2-Methoxyestrone
- VMH RE1630R: S-Adenosyl-L-methionine + 2-Hydroxyestrone => S-Adenosyl-L-homocysteine + h + 2-Methoxyestrone
